ethyl methylphosphonic acid
Rattus norvegicus, Comparative Toxicogenomics Database, MeSH C108318

Ethyl methylphosphonic acid analog results in decreased activity of protein:
- Ache (PMID 26965078)

Effects on cell and tissue processes:
- ethyl methylphosphonic acid analog results in decreased cholinesterase activity, in Brain (PMID 27387540)
- Oximes inhibits the reaction [ethyl methylphosphonic acid analog results in decreased cholinesterase activity], in Brain (PMID 27387540)
